# hypothetical protein (PA1406)

Organism: Pseudomonas aeruginosa PAO1
Location: Cytoplasmic
General function: immune response
Specific function: nucleotidyltransferase activity, RNA binding, ATP binding, transferase activity